hydroxyl (Homo sapiens): relations recorded in HumanCyc
These relations were computed from reaction records, so a cited paper may support only one of the underlying steps.

hydroxyl is used to produce 2-hydroxy-dATP(4-); 5-hydroxy-CTP; ethene; isoguanine; methanethiol.
hydroxyl reacts with 4-methylthio-2-oxobutanoate; CTP(4-); adenine; dATP(4-).